Operon: motA to motB operon
Species: Bacillus subtilis 168
Database: SubtiWiki

Genes in order:
1. motA (BSU_13690): flagellar stator subunit
2. motB (BSU_13680): flagellar stator subunit

Sigma factor: sigD
